isovitexin 2''-O-arabinoside (cpd32033) in ModelSEED biochemistry

formula C26H26O14, charge -2, mass 563.491; SMILES O=c1cc(-c2ccc(O)cc2)oc2cc([O-])c([C@@H]3O[C@H](CO)[C@@H](O)[C@H](O)[C@H]3O[C@@H]3CO[C@@H](O)[C@@H](O)[C@@H]3O)c([O-])c12; InChIKey AGWLCWWJARYSTD-MCTXPTQWSA-L

MetaCyc CPD-18156

Formed in:
- Isovitexin + UDP-L-ARABINOSE => UDP + 3 H+ + isovitexin 2''-O-arabinoside (rxn47204)
Consumed in:
- UDP-D-galactopyranose + isovitexin 2''-O-arabinoside <=> UDP + isovitexin 2''-O-arabinosyl 7-O-galactoside (rxn44290)